RHEA:85287: an N(4)-{beta-D-GlcNAc-(1->2)-alpha-D-Man-(1->3)-[beta-D-Gal-(1->4)-beta-D-GlcNAc-(1->2)-alpha-D-Man-(1->6)]-beta-D-Man-(1->4)-beta-D-GlcNAc-(1->4)-[alpha-L-Fuc-(1->6)]-beta-D-GlcNAc}-L-asparaginyl-[protein] + CMP-N-acetyl-beta-neuraminate = an N(4)-{beta-D-GlcNAc-(1->2)-alpha-D-Man-(1->3)-[alpha-Neu5Ac-(2->3)-beta-D-Gal-(1->4)-beta-D-GlcNAc-(1->2)-alpha-D-Man-(1->6)]-beta-D-Man-(1->4)-beta-D-GlcNAc-(1->4)-[alpha-L-Fuc-(1->6)]-beta-D-GlcNAc}-L-asparaginyl-[protein] + CMP + H(+)

Participants:
- an N(4)-{beta-D-GlcNAc-(1->2)-alpha-D-Man-(1->3)-[beta-D-Gal-(1->4)-beta-D-GlcNAc-(1->2)-alpha-D-Man-(1->6)]-beta-D-Man-(1->4)-beta-D-GlcNAc-(1->4)-[alpha-L-Fuc-(1->6)]-beta-D-GlcNAc}-L-asparaginyl-[protein]: GENERIC:20254; reactive part an N(4)-{beta-D-GlcNAc-(1->2)-alpha-D-Man-(1->3)-[beta-D-Gal-(1->4)-beta-D-GlcNAc-(1->2)-alpha-D-Man-(1->6)]-beta-D-Man-(1->4)-beta-D-GlcNAc-(1->4)-[alpha-L-Fuc-(1->6)]-beta-D-GlcNAc}-L-Asn residue (CHEBI:233511)
- CMP-N-acetyl-beta-neuraminate [CMP-N-acetyl-β-neuraminate(2−)]: CHEBI:57812; formula C20H29N4O16P, charge -2; SMILES CC(=O)N[C@H]1[C@H]([C@H](O)[C@H](O)CO)O[C@](OP(=O)([O-])OC[C@H]2O[C@@H](n3ccc(N)nc3=O)[C@H](O)[C@@H]2O)(C(=O)[O-])C[C@@H]1O
- an N(4)-{beta-D-GlcNAc-(1->2)-alpha-D-Man-(1->3)-[alpha-Neu5Ac-(2->3)-beta-D-Gal-(1->4)-beta-D-GlcNAc-(1->2)-alpha-D-Man-(1->6)]-beta-D-Man-(1->4)-beta-D-GlcNAc-(1->4)-[alpha-L-Fuc-(1->6)]-beta-D-GlcNAc}-L-asparaginyl-[protein]: GENERIC:20556; reactive part an N(4)-{beta-D-GlcNAc-(1->2)-alpha-D-Man-(1->3)-[alpha-Neu5Ac-(2->3)-beta-D-Gal-(1->4)-beta-D-GlcNAc-(1->2)-alpha-D-Man-(1->6)]-beta-D-Man-(1->4)-beta-D-GlcNAc-(1->4)-[alpha-L-Fuc-(1->6)]-beta-D-GlcNAc}-L-Asn residue (CHEBI:234311)
- CMP [cytidine 5'-monophosphate(2−)]: CHEBI:60377; formula C9H12N3O8P, charge -2; SMILES Nc1ccn([C@@H]2O[C@H](COP(=O)([O-])[O-])[C@@H](O)[C@H]2O)c(=O)n1
- H(+) [hydron]: CHEBI:15378; formula H, charge 1; SMILES [H+]
Reaction SMILES (left to right): *N[C@@H](CC(=O)N[C@@H]1O[C@H](CO[C@]2([H])O[C@@H](C)[C@@H](O)[C@@H](O)[C@@H]2O)[C@@H](O[C@@H]2O[C@H](CO)[C@@H](O[C@@H]3O[C@H](CO[C@H]4O[C@H](CO)[C@@H](O)[C@H](O)[C@@H]4O[C@@H]4O[C@H](CO)[C@@H](O[C@@H]5O[C@H](CO)[C@H](O)[C@H](O)[C@H]5O)[C@H](O)[C@H]4NC(C)=O)[C@@H](O)[C@H](O[C@H]4O[C@H](CO)[C@@H](O)[C@H](O)[C@@H]4O[C@@H]4O[C@H](CO)[C@@H](O)[C@H](O)[C@H]4NC(C)=O)[C@@H]3O)[C@H](O)[C@H]2NC(C)=O)[C@H](O)[C@H]1NC(C)=O)C(*)=O.[H][C@@]1([C@H](O)[C@H](O)CO)O[C@](OP(=O)([O-])OC[C@H]2O[C@@H](N3C=CC(N)=NC3=O)[C@H](O)[C@@H]2O)(C(=O)[O-])C[C@H](O)[C@H]1NC(C)=O>>*N[C@@H](CC(=O)N[C@@H]1O[C@H](CO[C@]2([H])O[C@@H](C)[C@@H](O)[C@@H](O)[C@@H]2O)[C@@H](O[C@@H]2O[C@H](CO)[C@@H](O[C@@H]3O[C@H](CO[C@H]4O[C@H](CO)[C@@H](O)[C@H](O)[C@@H]4O[C@@H]4O[C@H](CO)[C@@H](O[C@@H]5O[C@H](CO)[C@H](O)[C@H](O[C@]6(C(=O)[O-])C[C@H](O)[C@@H](NC(C)=O)[C@]([H])([C@H](O)[C@H](O)CO)O6)[C@H]5O)[C@H](O)[C@H]4NC(C)=O)[C@@H](O)[C@H](O[C@H]4O[C@H](CO)[C@@H](O)[C@H](O)[C@@H]4O[C@@H]4O[C@H](CO)[C@@H](O)[C@H](O)[C@H]4NC(C)=O)[C@@H]3O)[C@H](O)[C@H]2NC(C)=O)[C@H](O)[C@H]1NC(C)=O)C(*)=O.NC1=NC(=O)N([C@@H]2O[C@H](COP(=O)([O-])[O-])[C@@H](O)[C@H]2O)C=C1.[H+]
Status: approved, chemically balanced.

Enzymes curated in Swiss-Prot (1 proteins, 1 organisms):
- Homo sapiens (Human): ST3GAL4, CMP-N-acetylneuraminate-beta-galactosamide-alpha-2,3-sialyltransferase 4 (Q11206; physiological direction left-to-right; experimental; PMID:37632720)

Literature: PMID:37632720
